Automatic matches of the figure's words to Homo sapiens gene names (unchecked): BCR, BTK, LYN, SYK, SRF, MTOR, CXCR4, CCL3, CXCR5, CCR7, CCL4, CD40, CD38, CXCL12, VCAM1
Automatic matches of the figure's words to Mus musculus gene names (unchecked): Bcr, Btk, Lyn, Syk, Srf, Mtor, Cxcr4, Ccl3, Cxcr5, Ccr7, Ccl4, Cd40, Cd38, Cxcl12

Caption: The B cell receptor (BCR) signaling pathway and molecular interactions in the CLL microenvironment. Upon engagement with antigen (and independent of antigen in some cases), the BCR activates LYN and SYK kinases, which stimulate several downstream mediators. BTK activation leads to a variety of downstream effects that eventually regulate key transcription factors for B cell survival and proliferation. PI3K stimulation leads to activation of mTOR and AKT. mTOR promotes cell cycle progression from G1 to S and activates important pro-survival transcription factors. AKT has an anti-apoptotic effect, the mechanism of which remains incompletely defined. The microenvironment promotes CLL survival in a variety of complex ways. CLL cells can produce chemokines such as CCL3 and CCL4, which recruit immune cells such as T cells, which exert pro-survival signals through CD40/CD40L interactions. Nurse-like cells (NLC) have anti-apoptotic effects on the CLL cell through a variety of mediators, including APRIL, BAFF, and CD31, the latter of which interacts with CD38 and ZAP-70 to drive CLL cell proliferation. Bone marrow stromal cells (BMSC) contribute to CLL survival both through direct cell-cell contact and by producing soluble factors. Ligands such as VCAM-1 and fibronectin (FN) on the BMSC cell surface interact directly with integrins such as CD49d (VLA-4) on the CLL cell. BMSCs also produce chemokines such as CXCL12, which recruit CLL cells into the microenvironment through interactions with receptors on the CLL cell such as CXCR4.
Paper: Targeting the B Cell Receptor Pathway in Chronic Lymphocytic Leukemia. Matthew S. Davids, et al. Leuk Lymphoma. ;53(12):2362-2370. PMC4557770, F1
Pathway figure: B cell receptor (BCR) signaling pathway and molecular interactions in the CLL microenvironment
